Pathway figure: Differential signaling pathway by membrane-bound FasL (mFasL) and soluble FasL (sFasL)
Paper: Dual Role of Fas/FasL-Mediated Signal in Peripheral Immune Tolerance. Akiko Yamada, et al. Front Immunol. 2017;8:403. PMC5380675, F3
Possible Homo sapiens genes, matched automatically to the figure's text: CASP5, CASP6, MAPK10, CASP3, CASP4, MAPK9, CASP14, CASP1, CASP7, MAPK8, AKT3, CASP8, CASP2, MAPK3, FADD, CASP12, CASP9, AKT1, AKT2, MAPK1, CASP10

Caption: Differential signaling pathway by membrane-bound FasL (mFasL) and soluble FasL (sFasL). mFasL leads to the recruitment of FADD and activates caspase pathways. mFas promotes apoptosis. mFasL is shed by a disintegrin and metalloproteinases (ADAM) or MMPs in the pathological or physiological condition. For instance, sFasL strongly activates extracellular signal-regulated kinase (ERK), PI3K/Akt, and c-jun N-terminal kinase (JNK) to induce proliferation and inhibit apoptotic activity of the fibroblast-like synoviocytes. Differential signal by the engagement of sFasL is determined by the cell type and the pathologic condition.
